Pathway figure: The PD-1/PD-L1 pathway
Paper: PD-1/PD-L1 Targeting in Breast Cancer: The First Clinical Evidences are Emerging—A Literature Review. Gabrielle Planes-Laine, et al. Cancers (Basel). 2019 Jul;11(7):1033. PMC6679223, F1

Caption: The PD-1/PD-L1 pathway. PD-L2 (green) is expressed in antigen-presenting cells. PD-L1 (blue) is also expressed in tumor cells and in several immune cells (myeloid cells, TReg, endothelial cells). PD-L1 and PD-L2 inhibit T cells and NK cells (minus sign). IFNγ mediates the up-regulation of tumor PD-L1. Abbreviations: APC = antigen-presenting cell; MDSC = Myeloid-derived suppressor cell; NK cell = Natural Killer cell; TReg = Regulatory T cell; CAF = Cancer associated Fibroblast; Endoth cell = Endothelial cell; PD-1 = Programmed cell death-1; PD-L1/2 = Programmed cell death 1 ligand 1/2; TCR = T Cell Receptor; MHC = Major Histocompatibility Complex.
